EC 1.14.19.68, (S)-canadine synthase (SABIO-RK enzyme)
Other names: (S)-tetrahydrocolumbamine,NADPH:oxygen oxidoreductase (methylenedioxy-bridge-forming); (S)-tetrahydroberberine synthase; (S)-tetrahydrocolumbamine oxidase (methylenedioxy-bridge-forming)
Class: Oxidoreductases > Acting on paired donors with incorporation of molecular oxygen > With oxidation of a pair of donors resulting in the reduction of molecular oxygen to two molecules of water

Reactions measured:
- 2 H2O + NADP+ + (S)-Canadine <-> H+ + NADPH + O2 + 5,8,13,13a-Tetrahydrocolumbamine